Reaction: Dianteisoheptadecanoylphosphatidylserine (MNXM11359) = CO2 (MNXM13) + Dianteisoheptadecanoylphosphatidylethanolamine (MNXM7294)
Not balanced or not checked.

The same reaction in each source database:
- ModelSEED: 2 H+ + Dianteisoheptadecanoylphosphatidylserine = CO2 + Dianteisoheptadecanoylphosphatidylethanolamine

Names: anteisoheptadecanoyl-phosphatidylserine decarboxylase; phosphatidylserine decarboxylase
EC numbers: 4.1.1.65 (phosphatidylserine decarboxylase)
Source identifiers: ModelSEED rxn10233
MetaNetX MNXR136229
